ADGRF5: pathway-derived functional interactions
Reactome functional interaction network. Organism: Homo sapiens.

- ADGRF5 inhibits (-) [inhibition] SFTPB, SFTPC.
- ADGRF5 inhibits (-) and is acted on by [activation, inhibition] ADORA2A, ADORA2B, ADRA2A, ADRA2C, P2RY2.